# S-Adenosylmethioninamine
KEGG compound C01137
Also called: (5-Deoxy-5-adenosyl)(3-aminopropyl)methylsulfonium; (5-Deoxy-5-adenosyl)(3-aminopropyl)methylsulfonium cation; S-Adenosyl-(5')-3-methylthiopropylamine; S-Adenosyl 3-(methylthio)propylamine; S-Adenosyl 3-(methylsulfanyl)propylamine; Decarboxy-AdoMet

## Properties
- Formula: C14H23N6O3S
- Exact mass: 355.1552
- Mol weight: 355.44

## Reactions
- S-Adenosyl-L-methionine + H+ <=> S-Adenosylmethioninamine + CO2 (R00178, EC 4.1.1.50)
- S-Adenosylmethioninamine + Putrescine <=> 5'-Methylthioadenosine + Spermidine (R01920, EC 2.5.1.16)
- S-Adenosylmethioninamine + Spermidine <=> 5'-Methylthioadenosine + Spermine (R02869, EC 2.5.1.22)
- S-Adenosylmethioninamine + 1,3-Diaminopropane <=> 5'-Methylthioadenosine + Norspermidine + H+ (R03271, EC 2.5.1.23)
- S-Adenosylmethioninamine + Cadaverine <=> 5'-Methylthioadenosine + Aminopropylcadaverine (R08359, EC 2.5.1.16)
- S-Adenosylmethioninamine + Spermidine <=> 5'-Methylthioadenosine + Thermospermine + H+ (R09531, EC 2.5.1.79)
- S-Adenosylmethioninamine + Agmatine <=> 5'-Methylthioadenosine + N1-(3-Aminopropyl)agmatine (R10338, EC 2.5.1.104)
- S-Adenosylmethioninamine + Norspermidine <=> 5'-Methylthioadenosine + Norspermine + H+ (R11088, EC 2.5.1.126)
- S-Adenosylmethioninamine + Norspermine <=> 5'-Methylthioadenosine + Caldopentamine + H+ (R11089, EC 2.5.1.127)
- 2 S-Adenosylmethioninamine + Spermidine <=> 2 5'-Methylthioadenosine + N4-Bis(aminopropyl)spermidine (R11154, EC 2.5.1.128)
- S-Adenosylmethioninamine + Spermidine <=> 5'-Methylthioadenosine + N4-Aminopropylspermidine (R11159, EC 2.5.1.128)
- S-Adenosylmethioninamine + N4-Aminopropylspermidine <=> 5'-Methylthioadenosine + N4-Bis(aminopropyl)spermidine (R11160, EC 2.5.1.128)

## Pathways
- Cysteine and methionine metabolism (map00270)
- Arginine and proline metabolism (map00330)
- Metabolic pathways (map01100)
- Biosynthesis of secondary metabolites (map01110)

## Modules
- Methionine salvage pathway (M00034)
- Polyamine biosynthesis, arginine => agmatine => putrescine => spermidine (M00133)

## Classification
- Compounds with biological roles > Peptides > Amines > Biogenic amines

## Cross-references
- PubChem: 4368
- NIKKAJI: J39.567F
